A lipid-related gene of Arabidopsis thaliana (LIPID MAPS Proteome Database).

EC Number: 3.1.1.-
Similarity: Belongs to the 'GDSL' lipolytic enzyme family. {ECO:0000305}.
Subcellular Location: Secreted {ECO:0000305}.
BioCyc pathways: triacylglycerol degradation
GO function: hydrolase activity, acting on ester bonds (IEA)
GO process: lipid catabolic process (IEA)
GO component: extracellular region (IEA)
Domains: Lipase, GDSL

This is AT3G50400, GDSL esterase/lipase (Arabidopsis thaliana).